Organism: Homo sapiens
Source: miRTarBase
Content: experimentally tested microRNA to target interactions; genes are those of the organism named

Repressed targets with strong evidence (2):
- DUSP1 (dual specificity phosphatase 1): Flow cytometry, Luciferase reporter assay, RNA-seq, qRT-PCR, Western blotting; PMID 32348937
- TGFB1 (transforming growth factor beta 1): Luciferase reporter assay, Western blotting, RNA-seq, Flow cytometry; PMID 32348937

Weak evidence from HITS-CLIP, PMID 19536157 (9):
TMTC1, CD209, DEFB105A, CHERP, CDC42BPA, MUC21, GRAMD2B, DEFB105B, CENPH

Weak evidence from HITS-CLIP, PMID 21572407 (5):
MOSMO, PPFIBP1, NWD1, WNK3, SLC30A7

Weak evidence from HITS-CLIP, PMID 23313552 (9):
- AMMECR1L (AMMECR1 like)
- CAMSAP1 (calmodulin regulated spectrin associated protein 1)
- CNEP1R1 (CTD nuclear envelope phosphatase 1 regulatory subunit 1)
- DCTN6 (dynactin subunit 6)
- FKBP15 (FKBP prolyl isomerase family member 15)
- KIAA0513 (KIAA0513)
- SNX19 (sorting nexin 19)
- STK38 (serine/threonine kinase 38)
- UBXN7 (UBX domain protein 7)

Weak evidence from HITS-CLIP, PMID 23706177 (2):
DIP2A, MTHFD1

Weak evidence from HITS-CLIP, PMID 23824327 (23):
AUTS8 C19orf44 CAPN7 DNAJC21 EMP2 ENAH GPR151 MICA MLLT6 NHLRC2 ODF4 PEX26 PLEKHA8 PTPN14 RAB23 RAB30 SLC35E2A SPOP TAOK3 VCF1 ZBTB33 ZNF429 ZZZ3

Weak evidence from HITS-CLIP, PMID 27418678 (1):
RABGAP1

Weak evidence from PAR-CLIP, PMID 20371350 (22):
- ACVR2A (activin A receptor type 2A)
- CBX3 (chromobox 3)
- CCDC80 (coiled-coil domain containing 80)
- CEP43 (centrosomal protein 43)
- CLVS2 (clavesin 2)
- HCFC2 (host cell factor C2)
- KCNJ2 (potassium inwardly rectifying channel subfamily J member 2)
- LRRC58 (leucine rich repeat containing 58)
- MAPK8 (mitogen-activated protein kinase 8)
- NFYA (nuclear transcription factor Y subunit alpha)
- PAFAH1B2 (platelet activating factor acetylhydrolase 1b catalytic subunit 2)
- PTMA (prothymosin alpha)
- STRBP (spermatid perinuclear RNA binding protein)
- SYPL1 (synaptophysin like 1)
- TMEM41A (transmembrane protein 41A)
- TMPPE (transmembrane protein with metallophosphoesterase domain)
- TNFRSF21 (TNF receptor superfamily member 21)
- YAP1 (Yes1 associated transcriptional regulator)
- ZDHHC18 (zDHHC palmitoyltransferase 18)
- ZMYND11 (zinc finger MYND-type containing 11)
- ZNF107 (zinc finger protein 107)
- ZNF680 (zinc finger protein 680)

Weak evidence from PAR-CLIP, PMID 21572407 (71):
- MAVS (mitochondrial antiviral signaling protein)
- NDRG1 (N-myc downstream regulated 1)
- MARCKS (myristoylated alanine rich protein kinase C substrate)
- LCLAT1 (lysocardiolipin acyltransferase 1)
- ZNF678 (zinc finger protein 678)
- ARC (activity regulated cytoskeleton associated protein)
- ZNF704 (zinc finger protein 704)
- RPL7L1 (ribosomal protein L7 like 1)
- ELMOD2 (ELMO domain containing 2)
- GDNF (glial cell derived neurotrophic factor)
- MBNL1 (muscleblind like splicing regulator 1)
- AGO3 (argonaute RISC catalytic component 3)
- SLC6A8 (solute carrier family 6 member 8)
- GATA6 (GATA binding protein 6)
- SAMD8 (sterile alpha motif domain containing 8)
- USP13 (ubiquitin specific peptidase 13)
- GNPTAB (N-acetylglucosamine-1-phosphate transferase subunits alpha and beta)
- BMP3 (bone morphogenetic protein 3)
- CHEK2 (checkpoint kinase 2)
- FAM135A (family with sequence similarity 135 member A)
- ITGA2 (integrin subunit alpha 2)
- ATP5MC3 (ATP synthase membrane subunit c locus 3)
- IGF1R (insulin like growth factor 1 receptor)
- TNFRSF11A (TNF receptor superfamily member 11a)
- WASL (WASP like actin nucleation promoting factor)
- ENPP4 (ectonucleotide pyrophosphatase/phosphodiesterase 4)
- ESYT1 (extended synaptotagmin 1)
- ZXDA (zinc finger X-linked duplicated A)
- NKAPD1 (NKAP domain containing 1)
- CFL2 (cofilin 2)
- EVI5L (ecotropic viral integration site 5 like)
- BOLA3 (bolA family member 3)
- MBNL3 (muscleblind like splicing regulator 3)
- WDR26 (WD repeat domain 26)
- TENT2 (terminal nucleotidyltransferase 2)
- DBN1 (drebrin 1)
- HBP1 (HMG-box transcription factor 1)
- MFF (mitochondrial fission factor)
- ZNF772 (zinc finger protein 772)
- CYP2U1 (cytochrome P450 family 2 subfamily U member 1)
- NFAT5 (nuclear factor of activated T cells 5)
- WBP4 (WW domain binding protein 4)
- FYTTD1 (forty-two-three domain containing 1)
- ZBTB18 (zinc finger and BTB domain containing 18)
- MLEC (malectin)
- STOX2 (storkhead box 2)
- ACBD5 (acyl-CoA binding domain containing 5)
- ZNF598 (zinc finger protein 598, E3 ubiquitin ligase)
- USP48 (ubiquitin specific peptidase 48)
- MYBL1 (MYB proto-oncogene like 1)
- CALM1 (calmodulin 1)
- FBXO8 (F-box protein 8)
- ARL8A (ARF like GTPase 8A)
- ZFP82 (ZFP82 zinc finger protein)
- MCC (MCC regulator of Wnt signaling pathway)
- EDEM1 (ER degradation enhancing alpha-mannosidase like protein 1)
- HNRNPF (heterogeneous nuclear ribonucleoprotein F)
- ARHGAP12 (Rho GTPase activating protein 12)
- E2F8 (E2F transcription factor 8)
- RCAN2 (regulator of calcineurin 2)
- PRKACB (protein kinase cAMP-activated catalytic subunit beta)
- ETS2 (ETS proto-oncogene 2, transcription factor)
- RORA (RAR related orphan receptor A)
- GIGYF1 (GRB10 interacting GYF protein 1)
- TRIM33 (tripartite motif containing 33)
- ZNF367 (zinc finger protein 367)
- CEP55 (centrosomal protein 55)
- POGZ (pogo transposable element derived with ZNF domain)
- SFTPA1 (surfactant protein A1)
- CHIC1 (cysteine rich hydrophobic domain 1)
- PAICS (phosphoribosylaminoimidazole carboxylase and phosphoribosylaminoimidazolesuccinocarboxamide synthase)

Weak evidence from PAR-CLIP, PMID 22012620 (15):
ADARB2, ADSS2, AGTR2, ANKRD50, CCNL2, DDX3X, DST, GRAMD4, LINC00598, LINC02873, MALT1, NUP58, RAB8B, RAVER2, ZNF93

Weak evidence from PAR-CLIP, PMID 22100165 (8):
CRYBG3, FOXP1, OTUD7A, POLI, TLR4, ZNF24, ZNF525, ZNF701

Weak evidence from PAR-CLIP, PMID 22291592 (1):
KLHL11

Weak evidence from PAR-CLIP, PMID 23446348 (32):
- AGFG1 (ArfGAP with FG repeats 1)
- CREBL2 (cAMP responsive element binding protein like 2)
- QKI (QKI, KH domain containing RNA binding)
- LNPEP (leucyl and cystinyl aminopeptidase)
- SF3B3 (splicing factor 3b subunit 3)
- FYRD1 (FYRN and FYRC domains INO80 complex interactor 1)
- CEP350 (centrosomal protein 350)
- F8A3 (coagulation factor VIII associated 3)
- PSMA2 (proteasome 20S subunit alpha 2)
- ZNF154 (zinc finger protein 154)
- MED12L (mediator complex subunit 12L)
- F8A2 (coagulation factor VIII associated 2)
- RNF11 (ring finger protein 11)
- KPNA6 (karyopherin subunit alpha 6)
- SPART (spartin)
- RAN (RAN, member RAS oncogene family)
- ELOVL5 (ELOVL fatty acid elongase 5)
- UBE2D3 (ubiquitin conjugating enzyme E2 D3)
- NIPA1 (NIPA magnesium transporter 1)
- UBN2 (ubinuclein 2)
- GRB10 (growth factor receptor bound protein 10)
- ERCC4 (ERCC excision repair 4, endonuclease catalytic subunit)
- LDLR (low density lipoprotein receptor)
- RNF111 (ring finger protein 111)
- SMAD4 (SMAD family member 4)
- MCRIP2 (MAPK regulated corepressor interacting protein 2)
- PPTC7 (protein phosphatase targeting COQ7)
- RRAGD (Ras related GTP binding D)
- MOB1B (MOB kinase activator 1B)
- ITM2C (integral membrane protein 2C)
- IMPA1 (inositol monophosphatase 1)
- FGF2 (fibroblast growth factor 2)

Weak evidence from PAR-CLIP, PMID 23592263 (50):
- ANKRD11 (ankyrin repeat domain 11)
- ARPP19 (cAMP regulated phosphoprotein 19)
- ATP6V1B2 (ATPase H+ transporting V1 subunit B2)
- BLCAP (BLCAP apoptosis inducing factor)
- BRWD3 (bromodomain and WD repeat domain containing 3)
- BTF3L4 (basic transcription factor 3 like 4)
- CCNA2 (cyclin A2)
- CCND2 (cyclin D2)
- CGAS (cyclic GMP-AMP synthase)
- CNOT4 (CCR4-NOT transcription complex subunit 4)
- DDX39B (DExD-box helicase 39B)
- DICER1 (dicer 1, ribonuclease III)
- DLG5 (discs large MAGUK scaffold protein 5)
- EIF4EBP2 (eukaryotic translation initiation factor 4E binding protein 2)
- ELL2 (elongation factor for RNA polymerase II 2)
- EOGT (EGF domain specific O-linked N-acetylglucosamine transferase)
- FZD6 (frizzled class receptor 6)
- GMFB (glia maturation factor beta)
- H3-3B (H3.3 histone B)
- H3-5 (H3.5 histone)
- HMGB2 (high mobility group box 2)
- KIF13A (kinesin family member 13A)
- MANEA (mannosidase endo-alpha)
- MIGA2 (mitoguardin 2)
- MMGT1 (membrane magnesium transporter 1)
- MTMR6 (myotubularin related protein 6)
- NFIB (nuclear factor I B)
- PATL1 (PAT1 homolog 1, processing body mRNA decay factor)
- PDRG1 (p53 and DNA damage regulated 1)
- PITPNA (phosphatidylinositol transfer protein alpha)
- PLA2G2D (phospholipase A2 group IID)
- POFUT3 (protein O-fucosyltransferase 3)
- POLR1F (RNA polymerase I subunit F)
- PPP2R5E (protein phosphatase 2 regulatory subunit B'epsilon)
- PSAT1 (phosphoserine aminotransferase 1)
- SEC23A (SEC23 homolog A, COPII component)
- SELENOT (selenoprotein T)
- SGK1 (serum/glucocorticoid regulated kinase 1)
- SLC48A1 (solute carrier family 48 member 1)
- SMG1 (SMG1 nonsense mediated mRNA decay associated PI3K related kinase)
- SOX4 (SRY-box transcription factor 4)
- SPATA2 (spermatogenesis associated 2)
- STX16 (syntaxin 16)
- STX6 (syntaxin 6)
- TMBIM6 (transmembrane BAX inhibitor motif containing 6)
- WDR45B (WD repeat domain 45B)
- WNT7B (Wnt family member 7B)
- YY1 (YY1 transcription factor)
- ZFHX3 (zinc finger homeobox 3)
- ZFYVE26 (zinc finger FYVE-type containing 26)

Weak evidence from PAR-CLIP, PMID 23708386 (1):
- ROCK1 (Rho associated coiled-coil containing protein kinase 1)

Weak evidence from PAR-CLIP, PMID 24398324 (11):
CCNL1, G3BP2, NBPF11, PLEKHF2, PPP1R15B, PTBP2, SEMA4C, SKIL, SNRPB2, TUBB2A, ZMAT3

Weak evidence from PAR-CLIP, PMID 26701625 (4):
EREG, FXR1, SECISBP2L, ZBTB7B

Weak evidence from PAR-CLIP, PMID 27292025 (3):
SP140L HOXA11 ATP6V0E1

microRNA: hsa-miR-1468-3p
